Organism: Mus musculus
Source: CORUM 5.0

Subunits:
1. Pdzk1
2. Pdzk1ip1
3. Slc34a1

Complex: PDZK1-NaPiIIa-MAP17 complex